Organism: Homo sapiens

Regulation collected from pathway and interaction resources:
1. MAP3K14 (Mitogen-activated protein kinase kinase kinase 14) acts on [this gene product] [PhosphoPoint, SPIKE; PMID 14743216]
2. MYC (Myc proto-oncogene protein) activates [this gene product] [SPIKE, Wang; PMID 17599065]
3. TBK1 (Serine/threonine-protein kinase TBK1) acts on [this gene product] [PhosphoPoint, SPIKE; PMID 14743216]
4. Signalling regulators without a cited paper, each acts on [this gene product]: CDK2 [HPRD, PhosphoSite, iPTMnet]
5. Signalling regulators without a cited paper, each activates [this gene product]: EIF5B, EIF6, MAX [Wang]
6. E2F4 (Transcription factor E2F4) regulates transcription of [this gene product] [HTRIdb; PMID 17531812]
7. Phosphorylation at Thr47 by CDK2 [HPRD, PhosphoSite]
8. Binding partners, no direction known: BLMH [HPRD, Lit-BM-17, SPIKE; PMID 10353821, 16189514]; NEDD8 [HINT, IntAct, SPIKE; PMID 18274552, 19713960]; PML [HPRD, SPIKE; PMID 15195100, 16189514]; RPL10 [HINT, Wang; PMID 26496610, 35271311]; RPL10A [HINT, IntAct; PMID 32669547, 33961781, 35271311, 37020024, 30021884]; RPL14 [HINT, Wang; PMID 33961781, 35271311]; RPL18 [HINT, Wang; PMID 33961781, 35271311]; RPL27A [HINT, Wang; PMID 33961781, 35271311]; RPL28 [HINT, Wang; PMID 33961781, 35271311]; RPL35 [HINT, Wang; PMID 33961781, 35271311]; RPL36 [HINT, Wang; PMID 33961781, 35271311]; RPL4 [HINT, Wang; PMID 33961781, 35271311]; RPL5 [HINT, Wang; PMID 23636399, 25901680, 25957688, 27665925, 29143818, 31080011, 31160784, 32268098, 32601485, 32669547, 32680882, 32687489, 33009412, 33479117, 33961781, 35271311, 35674491, 36259929, 36302773, 36909531, 37020024, 37291423, 37410842, 37491604, 37992713, 38227611, 38383785, 38383789]; RPL6 [HINT, Wang; PMID 33961781, 35271311]; RPL7 [HINT, Wang; PMID 33961781, 35271311]; RPL7A [HINT, Wang; PMID 33961781, 35271311]; RPL8 [HINT, Wang; PMID 33961781, 35271311]; RPLP2 [HINT, Wang; PMID 33961781, 35271311]; RPS13 [HINT, Wang; PMID 33961781, 35271311]; RPS15 [HINT, Wang; PMID 23636399, 31160784, 32268098, 32680882, 32687489, 35271311, 37992713]; RPS18 [HINT, Wang; PMID 23636399, 25901680, 25957688, 27665925, 29143818, 31080011, 31160784, 32268098, 32680882, 32687489, 33009412, 35271311, 36259929, 37020024, 37992713, 38227611]; RPS3A [HINT, Wang; PMID 33961781, 35271311]; RPS6 [HINT, Wang; PMID 33961781, 35271311]

Intercellular roles and location: ecm, intracellular

Target: RPL11
Identifier: P62913
Protein name: Large ribosomal subunit protein uL5